Accelerated Bone Regeneration by Astragaloside IV through Stimulating the Coupling of Osteogenesis and Angiogenesis
Accelerated Bone Regeneration by Astragaloside IV through Stimulating the Coupling of Osteogenesis and Angiogenesis. Feng Wang, et al. Int J Biol Sci. 2021;17(7):1821-1836. PMC8120474, F8

Working model of AS-IV promoting osteogenesis along with preosteoclast-induced angiogenesis during DO by activating AKT/GSK-3β/β-catenin pathway. Under the administration of AS-IV, AKT/GSK-3β/β-catenin signaling is activated in BMSCs and macrophages. In BMSCs, the osteogenic potential is enhanced, and the expression of angiogenic genes is up-regulated. Additionally, in RANKL-induced macrophages, the activated AKT/GSK-3β/β-catenin signaling inhibits the maturation of multinucleated osteoclasts, increasing the production of PDGF-BB from preosteoclasts, thus enhancing the angiogenesis of ECs. In conclusion, AS-IV could directly promote osteogenesis and indirectly improve angiogenesis by activating AKT/GSK-3β/β-catenin signaling in BMSCs and macrophages simultaneously, thus enhancing the coupling of osteogenesis and angiogenesis and accelerating bone regeneration during DO. AS-IV: astragaloside IV. AKT: protein kinase B. GSK-3β: glycogen synthase kinase-3β. BMSCs: bone marrow derived mesenchymal stem cells. DO: distraction osteogenesis. RANKL: receptor activator for nuclear factor κB ligand. PDGF-BB: platelet-derived growth factor-BB. ECs: endothelial cells.

Automatic matches of the figure's words to Homo sapiens gene names (unchecked): CTNNB1, NFATC1, GSK3B
